Organism: Homo sapiens
Assembly: Heterodimer

Components:
1. ATF2 (Cyclic AMP-dependent transcription factor ATF-2, UniProt P15336), 1 copy
2. JDP2 (Jun dimerization protein 2, UniProt Q8WYK2), 1 copy

Evidence: physical interaction evidence used in manual assertion (ECO:0000353); intact:EBI-7782883
References: PMID 31799611, PMID 28186491, PMID 23661758, PMID 11231009

Complex: bZIP transcription factor complex, ATF2-JDP2
Complex Portal accession: CPX-6419
Also called: JDP2-ATF2 transcription factor complex

Transcription factor complex which binds to a specific DNA consensus sequence to regulate transcription. The DNA recognition sequence depends on the composition of the bZIP dimer with the complex either binding to the preferred region of one of the partners or to a novel bZIP cognate site.

Properties: Dimerization is mediated by the basic leucine-zipper (bZIP) 60-80 amino acid domain, consisting of a highly conserved DNA binding basic region and a more diversified leucine zipper dimerization region. The latter domain adopts an alpha helical structure where leucine, or leucine-like, side chains line up on the same side of the helix and interact with the alpha helix of the leucine zipper of the other family member to enable dimer formation. DNA binding specificity appears to be linked to low-affinity binding sites which guide transcription factors to their cognate target sites.

Gene Ontology: DNA-binding transcription repressor activity, RNA polymerase II-specific (GO:0001227); nucleus (GO:0005634); RNA polymerase II transcription regulatory region sequence-specific DNA binding (GO:0000977); RNA polymerase II transcription regulator complex (GO:0090575); negative regulation of transcription by RNA polymerase II (GO:0000122)